# Estramustine Action Pathway (SMP0126607)

Organism: Homo sapiens
Category: Metabolite Pathway / Drug Action

## Summary
Estramustine is a nitrogen mustard linked to an estradiol moiety. This drug is used as an antineoplastic agent for the palliative treatment of metastatic and progressive carcinoma of the prostate. The nitrogen mustard moiety gives the molecule its alkylating properties. This alkylation causes DNA strandbreaks or miscoding events. The damage made to DNA leads to the apoptosis of the cancerous cell. Furthermore, this moiety also binds to some microtubule proteins. The estradiol component of the drug gives estramustine the ability to bind more selectively to estrogen receptors. This drug is administered as an oral capsule.

## Proteins
Microtubule-associated protein 2 (MAP2, P11137); 17-beta-hydroxysteroid dehydrogenase type 6 (HSD17B6, O14756); Transporter

## Genes in the diagram
MAP1A

## Compounds and other labels in the diagram
Apoptosis; Cell cycle; Estradiol; Estramustine; Estrone; Hydrogen; Inhibition; NAD; NADH; Proliferation; Protein

## References
PMID 29126136, PMID 14755680, PMID 3314674, PMID 6364362, PMID 1599956, PMID 1647395